L-tyrosine biosynthesis I (TYRSYN)

Organism: Pseudomonas aeruginosa PAO1
Source: PAMDB

Proteins:
P-protein (pheA, PA3166)

Metabolites:
NADH; NAD+; Carbon dioxide; alpha-Ketoglutarate; L-glutamate; L-Tyrosine; chorismate; prephenate; 4-hydroxyphenylpyruvate